Complex: STRIPAK complex
Species: Homo sapiens
Database: CORUM
Functions: negative regulation of hippo signaling; regulation of Golgi organization
Purification: mass spectrometry studies of complexes
Reference: PMID 21561862

Subunits (11):
- CTTNBP2NL (CTTNBP2 N-terminal like): CTTNBP2 N-terminal-like protein
- GOLGA2 (golgin A2): Golgin subfamily A member 2
- MOB4 (MOB family member 4, phocein): MOB-like protein phocein
- PDCD10 (programmed cell death 10): Programmed cell death protein 10
- PPP2CA (protein phosphatase 2 catalytic subunit alpha): Serine/threonine-protein phosphatase 2A catalytic subunit alpha isoform
- PPP2R1A (protein phosphatase 2 scaffold subunit Aalpha): Serine/threonine-protein phosphatase 2A 65 kDa regulatory subunit A alpha isoform
- STK26 (serine/threonine kinase 26): Serine/threonine-protein kinase 26
- STRIP1 (striatin interacting protein 1): Striatin-interacting protein 1
- STRN (striatin): Striatin
- STRN3 (striatin 3): Striatin-3
- STRN4 (striatin 4): Striatin-4
